RHEA:74627: prefumagillin + NADPH + 2 O2 = fumagillin + acetaldehyde + NADP(+) + H2O

Left side:
- prefumagillin: CHEBI:193520; formula C28H38O5, charge 0; SMILES C/C=C/C=C/C=C/C=C/C=C/C(=O)O[C@@H]1CC[C@]2(CO2)[C@@H]([C@@]2(C)O[C@@H]2CC=C(C)C)[C@@H]1OC
- NADPH [NADPH(4−)]: CHEBI:57783; formula C21H26N7O17P3, charge -4; SMILES NC(=O)C1=CN([C@@H]2O[C@H](COP(=O)([O-])OP(=O)([O-])OC[C@H]3O[C@@H](n4cnc5c(N)ncnc54)[C@H](OP(=O)([O-])[O-])[C@@H]3O)[C@@H](O)[C@H]2O)C=CC1
- 2 x O2 [dioxygen]: CHEBI:15379; formula O2, charge 0; SMILES O=O
Right side:
- fumagillin [fumagillin(1−)]: CHEBI:194019; formula C26H33O7, charge -1; SMILES CO[C@@H]1[C@H](OC(=O)/C=C/C=C/C=C/C=C/C(=O)[O-])CC[C@]2(CO2)[C@H]1[C@@]1(C)O[C@@H]1CC=C(C)C
- acetaldehyde: CHEBI:15343; formula C2H4O, charge 0; SMILES CC=O
- NADP(+) [NADP(3−)]: CHEBI:58349; formula C21H25N7O17P3, charge -3; SMILES NC(=O)c1ccc[n+]([C@@H]2O[C@H](COP(=O)([O-])OP(=O)([O-])OC[C@H]3O[C@@H](n4cnc5c(N)ncnc54)[C@H](OP(=O)([O-])[O-])[C@@H]3O)[C@@H](O)[C@H]2O)c1
- H2O [water]: CHEBI:15377; formula H2O, charge 0; SMILES O
Reaction SMILES (left to right): [H][C@]1([C@@]2(C)O[C@]2([H])CC=C(C)C)[C@H](OC)[C@H](OC(=O)/C=C/C=C/C=C/C=C/C=C/C)CC[C@]12CO2.NC(=O)C1=CN([C@@H]2O[C@H](COP(=O)([O-])OP(=O)([O-])OC[C@H]3O[C@@H](N4C=NC5=C4N=CN=C5N)[C@H](OP(=O)([O-])[O-])[C@@H]3O)[C@@H](O)[C@H]2O)C=CC1.O=O.O=O>>[H][C@]1([C@@]2(C)O[C@]2([H])CC=C(C)C)[C@H](OC)[C@H](OC(=O)/C=C/C=C/C=C/C=C/C(=O)[O-])CC[C@]12CO2.[H]C(C)=O.NC(=O)C1=CC=C[N+]([C@@H]2O[C@H](COP(=O)([O-])OP(=O)([O-])OC[C@H]3O[C@@H](N4C=NC5=C4N=CN=C5N)[C@H](OP(=O)([O-])[O-])[C@@H]3O)[C@@H](O)[C@H]2O)=C1.[H]O[H]
Status: approved, chemically balanced.
Cross-references: MetaCyc RXN-23542

Enzymes curated in Swiss-Prot (1 proteins, 1 organisms):
- Aspergillus fumigatus (strain ATCC MYA-4609 / CBS 101355 / FGSC A1100 / Af293) (Neosartorya fumigata): af470, Monooxygenase af470 (Q4WAZ2; physiological direction left-to-right; experimental; PMID:24568283)

Literature: PMID:24568283
